dynein axonemal assembly factor 3
KEGG ortholog K19752
Symbol: DNAAF3, PF22

## Diseases
  Primary ciliary dyskinesia (H00564)

## Functional classification
  KEGG Orthology (KO) > Brite Hierarchies > Protein families: signaling and cellular processes > Cilium and associated proteins
  KEGG Orthology (KO) > Brite Hierarchies > Protein families: signaling and cellular processes > Cytoskeleton proteins
  Cilium and associated proteins > Motile cilia and associated proteins > Dynein assembly factors
  Cytoskeleton proteins > Eukaryotic cytoskeleton proteins > Microtubules > Tubulin-binding proteins > Dyneins > Dynein-related proteins

## Genes in model organisms
  Homo sapiens (human): DNAAF3
  Mus musculus (house mouse): Dnaaf3
  Drosophila melanogaster (fruit fly): Dnaaf3
  Rattus norvegicus (rat): Dnaaf3
  Danio rerio (zebrafish): dnaaf3l

## References
  Mitchison HM et al. Mutations in axonemal dynein assembly factor DNAAF3 cause primary ciliary dyskinesia. Nat Genet 44:381-9, S1-2 (2012) doi:10.1038/ng.1106
